TNFa_TGFb_GF_module (GINsim logical model, repository Karinaovedal/Master-thesis)


Species
- Tumor necrosis factor alpha: symbol TNFa_e; levels 0-1; fixed. Tumor necrosis factor alpha, external stimuli.  It is mainly secreted by macrophages and can induce cell death of certain tumor cell lines [1].  Type: Stimuli  Genecard aliases: TNF, TNFSF2, DIF, APC1 Protein, Cachectin, TNLG1F
- TNFR: levels 0-1. Tumor necrosis factor receptor.  Receptor for TNFa, collectively refers to the two receptors TNFRSF1A/TNFR1 and  TNFRSF1B/TNFBR.  Type: Receptor
- Transforming growth factor beta-1: symbol TGFb_e; levels 0-1; fixed. Transforming growth factor beta-1, external stimulus.  The active subunit of TGFb-1 is the TGFb-1 proprotein.   Type: Stimuli
- TNF receptor-associated factor 2: symbol TRAF2; levels 0-1. TNF receptor-associated factor 2.  Regulates activation of NF-kappa-B and JNK. Is crucial in the regulations of cell survival and apoptosis.  Type: M1  Genecard aliases: TRAP3, RNF117, TRAP
- Mitogen-activated protein kinase kinase kinase 7 with a postranslational modification at K63: symbol TAK1K63; levels 0-1. Mitogen-activated protein kinase kinase kinase 7 with a postranslational modification (ubiquitination) at K63.  It has been proposed that K63-linked ubiquitination or close proximity-dependent transphosphorylation may be responsible for TAK1 activation [2].  Type: M1  Genecard aliases: MAP3K7, MEKK7, TAK1, TGF1A,  CSCF, FMD2, M3K7
- Transforming growth factor receptor: symbol TGFR; levels 0-1. Transforming growth factor receptor. Consists of two transmembrane serine/threonine kinases, TGFR1 and TGFR2, and acts as a receptor for TGFb1, TGFb2 and TGFb3.   Type: Receptor
- Mitogen-activated kinase 7: symbol TAK1K158; levels 0-1. TAK1 with a postranslational ubiquitination at K158.   Entity is commonly referred to as Mitogen-activated kinase kinase 7 [2].  Type: M2  Genecard aliases: MAP3K7, MEKK7, TAK1, TGF1A,  CSCF, FMD2, M3K7
- SMAD heterotrimeric complex: symbol SMADhtc; levels 0-1. SMAD heterotrimeric complex, more precisely called the SMAD2/3/4 protein complex [1].  Type: M2
- Mothers against decapentaplegic homolog 6: symbol SMAD6; levels 0-1. Mothers against decapentaplegic homolog 6. SMAD6 is known to be inhibitory, and thus negatively regulates signaling downstream of it.   Type: M2  Genecard aliases: MADH6, MADH7, HSMAD6, AOVD2
- Mothers against decapentaplegic homolog 7: symbol SMAD7; levels 0-1. Mothers against decapentaplegic homolog 7.  Is an antagonist of signaling by TGFb-1 superfamily members.  Type: M2  Genecard aliases: MADH7, MADH8, HSMAD7, CRCS3
- Extracellular signal-regulated kinase: symbol ERK; levels 0-1. Extracellular signal-regulated kinase (ERK) / Mitogen-activated protein kinase (MAPK)  Essential component of the MAP kinase signal transduction pathway. MAPK1/ERK2 and MAPK3/ERK1 are the 2 MAPKs which play an important role in the MAPK/ERK cascade. Cell growth, adhesion, survival and differentiation through the regulation of transcription, translation, cytoskeletal rearrangements.
- TNF receptor-associated factor 6: symbol TRAF6; levels 0-1. TNF receptor-associated factor 6.  E3 ubiquitin ligase. Leads to the activation of NF-kappa-B and JUN. Adapter protein that seems to play a role in signal transduction initiated via TNF receptor, IL-1 receptor and IL-17 receptor.
- Toll-like receptor 4: symbol TLR4; levels 0-1. Toll-like receptor 4.  Cooperates with LY96 and CD14 to mediate the innate immune response to bacterial lipopolysaccharide (LPS) [2]. Acts via MYD88, TIRAP and TRAF6, leading to NF-kappa-B activation, cytokine secretion and the inflammatory response [2, 3, 4].
- Insulin-like growth factor 1: symbol IGF1_e; levels 0-1; fixed. Insulin-like growth factor I, external stimulus.  An entity that is functionally related to insulin, but is known to be more growth-promoting.   Type: Stimuli  Genecard aliases: IGF, MGF, IGF1A,
- Insulin-like growth factor 1 receptor: symbol IGFR1; levels 0-1. Insulin-like growth factor 1 receptor. Binds IGF-1 with high affinity.   Type: Receptor  Genecard aliases: JTK13, CDD221, IGFR, MGC18216
- Hepatocyte growth factor: symbol HGF_e; levels 0-1; fixed. Hepatocyte growth factor, external stimulus.   A growth factor that acts on several cell types and tissues.  Type: Stimuli  Genecard aliases: DFNB97, HGFR, RCCP2, MET, AUTS9, DA11
- Receptor tyrosine kinase: symbol cMET; levels 0-1. Receptor tyrosine kinase; hepatocyte growth factor receptor.  A single-pass transmembrane, disulfide-linked α/β heterodimer receptor.  Type: Receptor  Genecard aliases: DFNB97, HGFR, RCCP2, MET, AUTS9, DA11
- Phosphatidylinositol 3-kinase: symbol PI3K; levels 0-1. Phosphatidylinositol 3-kinase.  A complex containing the catalytic subunit PIK3C3.  Type: M1 and M2  Genecard aliases: PIK3CD, P110D, P110DELTA, IMD14A,  IMD14B, ROCHIS, IMD14, APDS
- SNAIL: levels 0-1. Transcription factor family, which consists of Snail1 (Snail), Snail2 (Slug) and Snail3 (Smuc).  Type: M1 and M2
- Vascular endothelial growth factor: symbol VEGF_e; levels 0-1; fixed. Vascular endothelial growth factor, external stimuli.  It is named due to its function in angiogenesis, and has been reported to have a role in the biological process of macrophage differentiation [2].  The node represents all VEGF growth factors: A, B, C, D, but mainly VEGFA. Also part of the family is PlGF.   Type: Stimuli
- Vascular endothelial growth factor receptor: symbol VEGFR; levels 0-1. Vascular endothelial growth factor receptor.   The node represents both VEGFR-1 and VEGFR-2. VEGFR-1/FLT is a tyrosine-protein kinase that acts as a cell-surface receptor for VEGFA, VEGFB and PlGF. VEGFR-2/KDR is a tyrosine-protein kinase that acts as a cell-surface receptor for VEGFA, VEGFC and VEGFD.  Type: Receptor
- Myeloid differentiation primary response 88: symbol MyD88; levels 0-1. Myeloid differentiation primary response 88; an adapter protein of IL-1R and TLR4.  Type: M1  Genecard aliases: MYD88D, IMD68, WM1
- Hepatocyte growth factor: symbol HGF; levels 0-1. Hepatocyte growth factor.   Acts as a growth factor for a broad spectrum of tissues and cell types.  Type: M2  Genecard aliases: DFNB97, HGFR, RCCP2, MET, AUTS9, DA11
- Vascular endothelial growth factor: symbol VEGF; levels 0-1. Vascular endothelial growth factor.   Growth factor active in angiogenesis, vasculogenesis and endothelial cell growth.  Type: M2
- Insulin-like growth factor 1: symbol IGF1; levels 0-1. Insulin-like growth factor 1.  Induces the phosphorylation and activation of IGFR1, MAPK3/ERK1, MAPK1/ERK2 and AKT1.  Type: M2  Genecard aliases: IGF, MGF, IGF1A,
- Programmed cell death 1 ligand 1: symbol PDL1; levels 0-1. Programmed cell death 1 ligand 1.   As a ligand for the inhibitory receptor PDCD1/PD-1, modulates the activation threshold of T-cells and limits T-cell effector response.  Type: M2  Genecard aliases: CD274, PD-L1, B7H1, PDCD1LG1, PDCD1L1, HPD-L1
- E3 ubiquitin-protein ligase pellino homolog 1: symbol Pell1; levels 0-1. E3 ubiquitin-protein ligase pellino homolog 1.  Catalyzes the covalent attachment of ubiquitin moieties onto substrate proteins.   Type: M1  Genecard aliases: Peli1, EC 2.3.2.27, PRISM
- Signal transducer and activator of transcription 3: symbol STAT3; levels 0-1. Signal transducer and activator of transcription 3  Signal transducer and transcription activator that mediates cellular responses to interleukins, KITLG/SCF, LEP and other growth factors by DNA/protein binding
- Interleukin-4 receptor subunit alpha: symbol IL4Ra; levels 0-1. Interleukin-4 receptor subunit alpha.  Receptor for both interleukin 4 and interleukin 13. Couples to the JAK1/2/3-STAT6 pathway. The IL4 response is involved in promoting Th2 differentiation. The IL4/IL13 responses are involved in regulating IgE production and, chemokine and mucus production at sites of allergic inflammation.
- Interleukin-4: symbol IL4; levels 0-1. Interleukin-4, external stimulus  Participates in at least several B-cell activation processes as well as of other cell types (PubMed:3016727). It also regulates the expression of the low affinity Fc receptor for IgE (CD23) on both lymphocytes and monocytes.
- EP2R: levels 0-1
- IL1R: levels 0-1
- TBK1: levels 0-1

Logical rules
- TNFR: level 1 if TNFa_e; otherwise 0
   inputs: Tumor necrosis factor alpha (activates)
- TNF receptor-associated factor 2: level 1 if TNFR; otherwise 0
   inputs: TNFR (activates), Mothers against decapentaplegic homolog 7 (inhibits)
- Mitogen-activated protein kinase kinase kinase 7 with a postranslational modification at K63: level 1 if TRAF2 or TRAF6 or Pell1; otherwise 0
   inputs: TNF receptor-associated factor 6 (activates), TNF receptor-associated factor 2 (activates), E3 ubiquitin-protein ligase pellino homolog 1 (activates)
- Transforming growth factor receptor: level 1 if TGFb_e; otherwise 0
   inputs: Transforming growth factor beta-1 (activates)
- Mitogen-activated kinase 7: level 1 if TGFR; otherwise 0
   inputs: Transforming growth factor receptor (activates)
- SMAD heterotrimeric complex: level 1 if TGFR; otherwise 0
   inputs: Transforming growth factor receptor (activates)
- Mothers against decapentaplegic homolog 6: level 1 if SMADhtc; otherwise 0
   inputs: SMAD heterotrimeric complex (activates), Extracellular signal-regulated kinase (inhibits)
- Mothers against decapentaplegic homolog 7: level 1 if SMADhtc; otherwise 0
   inputs: SMAD heterotrimeric complex (activates)
- Extracellular signal-regulated kinase: level 1 if TNFR or TAK1K158 or TAK1K63 or cMET; otherwise 0
   inputs: TNFR (activates), Mitogen-activated kinase 7 (activates), Receptor tyrosine kinase (activates), Phosphatidylinositol 3-kinase (activates), Mitogen-activated protein kinase kinase kinase 7 with a postranslational modification at K63 (activates)
- TNF receptor-associated factor 6: level 1 if MyD88; otherwise 0
   inputs: Myeloid differentiation primary response 88 (activates)
- Insulin-like growth factor 1 receptor: level 1 if IGF1_e; otherwise 0
   inputs: Insulin-like growth factor 1 (IGF1_e) (activates)
- Receptor tyrosine kinase: level 1 if HGF_e; otherwise 0
   inputs: Hepatocyte growth factor (HGF_e) (activates)
- Phosphatidylinositol 3-kinase: level 1 if cMET or VEGFR or TGFR or IGFR1 or EP2R; otherwise 0
   inputs: Insulin-like growth factor 1 receptor (activates), EP2R (activates), Receptor tyrosine kinase (activates), Vascular endothelial growth factor receptor (activates), Transforming growth factor receptor (activates)
- SNAIL: level 1 if PI3K; otherwise 0
   inputs: Phosphatidylinositol 3-kinase (activates)
- Vascular endothelial growth factor receptor: level 1 if VEGF_e; otherwise 0
   inputs: Vascular endothelial growth factor (VEGF_e) (activates)
- Myeloid differentiation primary response 88: level 1 if (TLR4 or IL1R) and not SMAD6; otherwise 0
   inputs: Mothers against decapentaplegic homolog 6 (inhibits), IL1R (activates), Toll-like receptor 4 (activates)
- Hepatocyte growth factor (HGF): level 1 if PGE2; otherwise 0
   inputs: EP2R (activates)
- Vascular endothelial growth factor (VEGF): level 1 if STAT3; otherwise 0
   inputs: Signal transducer and activator of transcription 3 (activates)
- Insulin-like growth factor 1 (IGF1): level 1 if IL4Ra; otherwise 0
   inputs: Interleukin-4 receptor subunit alpha (activates)
- Programmed cell death 1 ligand 1: level 1 if VEGFR; otherwise 0
   inputs: Vascular endothelial growth factor receptor (activates)
- E3 ubiquitin-protein ligase pellino homolog 1: level 1 if SMAD6; otherwise 0
   inputs: TBK1 (activates), Mothers against decapentaplegic homolog 6 (inhibits), Mothers against decapentaplegic homolog 7 (inhibits)
- Signal transducer and activator of transcription 3: level 1 if PI3K; otherwise 0
   inputs: Insulin-like growth factor 1 receptor (activates), Phosphatidylinositol 3-kinase (activates)
- Interleukin-4 receptor subunit alpha: otherwise 0
   inputs: Interleukin-4 (activates)
- TBK1: otherwise 0
   inputs: Toll-like receptor 4 (activates)